# D-glutamate N-acetyltransferase
EC 2.3.1.312
Class: Transferases > Acyltransferases > Transferring groups other than aminoacyl groups
Systematic name: acetyl-CoA:D-glutamate N-acetyltransferase
Also called: dgcN (gene name)

Reaction:
acetyl-CoA + D-glutamate = N-acetyl-D-glutamate + CoA

Substrates:
acetyl-CoA; D-glutamate

Products:
N-acetyl-D-glutamate; CoA

Pathways:
D-Amino acid metabolism (map00470)

Comment:
The enzyme, present in bacteria and archaea, participates in a pathway for the degradation of D-glutamate. The enzyme from the marine bacterium Pseudoalteromonas sp. CF6-2 can also acetylate D-glutamine, D-aspartate, and D-asparagine with lower activity.

Orthologs:
D-glutamate N-acetyltransferase (dgcN, K26272)

History:
EC 2.3.1.312 created 2023

References:
Yu Y et al. Novel D-glutamate catabolic pathway in marine Proteobacteria and halophilic archaea. ISME J 10.1038/s41396-023-01364-6 (2023) PMID:36690779
